TBX18 (T-box transcription factor 18)
Homo sapiens, CollecTRI

Content: signed transcription factor to target gene interactions collected from curated and text-mined resources

Activated targets (1):
- SNAI2 (snail family transcriptional repressor 2): ExTRI, NTNU curated; PMID 23469079

Repressed targets (1):
- DLL1 (delta like canonical Notch ligand 1): ExTRI, GEREDB; PMID 17584735

Targets with no sign in the literature, counted as activated by default (11):
- CDKN2A (cyclin dependent kinase inhibitor 2A): ExTRI; PMID 20454457
- DISC1 (DISC1 scaffold protein): ExTRI; PMID 20454457
- DKK1 (dickkopf Wnt signaling pathway inhibitor 1): ExTRI; PMID 17068183
- DPPA4 (developmental pluripotency associated 4): ExTRI; PMID 17068183
- GJA1 (gap junction protein alpha 1): ExTRI; PMID 21205823
- GNA11 (G protein subunit alpha 11): ExTRI; PMID 20454457
- LEFTY2 (left-right determination factor 2): ExTRI; PMID 17068183
- NPPA (natriuretic peptide A): ExTRI; PMID 17584735
- SLIT1 (slit guidance ligand 1): ExTRI; PMID 20454457
- TBX6 (T-box transcription factor 6): ExTRI; PMID 17584735
- THY1 (Thy-1 cell surface antigen): ExTRI; PMID 17068183
